Pathway figure: Biosynthetic pathway of glutamate synthesis and degradation in the human brain
Paper: Potential Thai medicinal plants for neurodegenerative diseases: A review focusing on the anti-glutamate toxicity effect. Anchalee Prasansuklab, et al. J Tradit Complement Med. 2020 May;10(3):301-308. PMC7340876, F1

Caption: The biosynthetic pathway of glutamate synthesis and degradation in the human brain.
